SERPINA1 (serpin peptidase inhibitor, clade A (alpha-1 antiproteinase, antitrypsin), member 1)
Signalling relations curated in SPIKE. Organism: Homo sapiens.

- Upstream: ATM regulates (effect not stated) SERPINA1 by phosphorylation
- Upstream: HNF4G regulates (effect not stated) SERPINA1 by transcription regulation [Drewes 1996, PMID 8622695]
- Downstream: SERPINA1 inhibits (-) PLG. Extracted automatically from Kegg XML filespath:hsa04610
- Interacts with: RAP2A (Y2H) [PMID 18624398]; CELA1 [PMID 16321984]; ELANE (Y2H) [PMID 16321984, 17145710]; SSR1 (IP) [PMID 17380188]; CANX (IP) [PMID 17380188]; CTRB1 (IP) [PMID 16189514]